MCL1 (myeloid cell leukemia sequence 1 (BCL2-related))
Signalling relations curated in SPIKE. Organism: Homo sapiens.

- Member of: BCL2-fam (family)
- Upstream: TP53 activates (+) MCL1 by proteolytic processing [Guo 2002, PMID 11832478]
- Upstream: mir-101 inhibits (-) MCL1 [Su 2009, PMID 19155302]
- Upstream: BBC3 inhibits (-) MCL1 by physical interaction [Chen 2005, PMID 15694340]
- Upstream: BCL2L11 inhibits (-) MCL1 by physical interaction [Hsu 1998, PMID 9731710] [Chen 2005, PMID 15694340]
- Upstream: PMAIP1 inhibits (-) MCL1 by physical interaction [Chen 2005, PMID 15694340] [Elgendy 2011, PMID 21353614]
- Upstream: E2F1 inhibits (-) MCL1 by transcription regulation. Generated from Curie catalysis cre958 and reaction () [Calzone 2008, PMID 18319725]
- Upstream: MIR320A inhibits (-) MCL1. Luciferase activity assay [Chen 2009, PMID 19070389]
- Upstream: MIR29A inhibits (-) MCL1 by mrna stability [Mraz 2009, PMID 19347736] [Garzon 2009, PMID 19850741]
- Upstream: TP53 inhibits (-) MCL1 by transcription regulation [Pietrzak 2008, PMID 18208354]
- Upstream: HIF1A/ARNT regulates (effect not stated) MCL1 by transcription regulation [Piret 2005, PMID 15611089]
- Upstream: BMF inhibits (-) MCL1 by physical interaction [Puthalakath 2001, PMID 11546872]
- Downstream: MCL1 activates (+) BAD by physical interaction [Sundararajan 2001, PMID 11571294]
- Downstream: MCL1 inhibits (-) BAK1 by physical interaction [Willis 2005, PMID 15901672]
- Downstream: MCL1 inhibits (-) BECN1 by physical interaction [Germain 2011, PMID 21139567] [Elgendy 2011, PMID 21353614]
- Downstream: MCL1 inhibits (-) BAD by physical interaction [Leo 1999, PMID 10579309]
- Interacts with: BBC3 (Y2H) [PMID 16697956, 17145710]; BID (Y2H) [PMID 17145710]; GAPDH (IP) [PMID 19683529]; COX4I1 (IP) [PMID 19683529]; BCL2L11 (Y2H) [PMID 16213503, 16697956, 17145710]; BIK (Y2H) [PMID 16697956, 17145710]; ACTB (IP) [PMID 19683529]; BECN1 (IP) [PMID 17446862]; HUWE1 (IP) [PMID 16213503]; PMAIP1 (IP) [PMID 15901672]; BMF (Y2H) [PMID 11546872]; BAK1 (Y2H) [PMID 15901672, 17145710, 19968986]; MCL1 (IP) [PMID 19683529]; MCL1 (IP) [PMID 19683529]